MNXR197433: OH-DDVA hydrolase

Reaction: 4-carboxy-2-hydroxypenta-2,4-dienoate (MNXM1369194) + 5-Carboxyvanillic acid (MNXM6916) = OH-DDVA meta-cleavage product (MNXM1371282) + H(+) (MNXM1) + H2O (WATER)
Mass and charge balanced.
Compounds:
- 4-carboxy-2-hydroxypenta-2,4-dienoate (MNXM1369194; metacycM:CPD-11863), C6H4O5, charge -2, SMILES C=C(/C=C(/O)C(=O)[O-])C(=O)[O-]
- 5-Carboxyvanillic acid (MNXM6916; chebi:81684), C9H8O6, charge 0, SMILES COC1=C(O)C(C(=O)O)=CC(C(=O)O)=C1
- OH-DDVA meta-cleavage product (MNXM1371282; metacycM:CPD-11861), C15H9O10, charge -3, SMILES COC1=C(O)C(C(=O)/C=C(\C=C(/O)C(=O)[O-])C(=O)[O-])=CC(C(=O)[O-])=C1
- H(+) (MNXM1; mnx:PROTON), H, charge 1, SMILES [H+]
- H2O (WATER; mnx:WATER), H2O, charge 0, SMILES [H]O[H]

The same reaction in each source database:
- MetaCyc RXN-10896 (OH-DDVA hydrolase): OH-DDVA meta-cleavage product + H2O => H+ + 5-carboxyvanillate + 4-carboxy-2-hydroxypenta-2,4-dienoate
